Global cerebral hypomyelination
KEGG disease H01305
Also called: Early infantile epileptic encephalopathy 39
Category: Inherited metabolic disorder, Mitochondrial disease

Global cerebral hypomyelination is a syndrome characterized by arrested psychomotor development, hypotonia, and seizures. A missense mutation in the SLC25A12, which encodes the AGC1 protein, causes this syndrome. AGC1 is thought to be important in providing energy for neurons in the central nervous system.

[Genes]
- SLC25A12 (solute carrier family 25 member 12)

[Parent group]
- Early infantile epileptic encephalopathy
- Symptomatic generalized epilepsies

[Classification]
- Human diseases in ICD-11 classification > 05 Endocrine, nutritional or metabolic diseases > Metabolic disorders > Inborn errors of metabolism > 5C53  Inborn errors of energy metabolism

[Cross-references]
- ICD-11: 5C53.30
- MeSH: C567847
- OMIM: 612949

[References]
- Wibom R et al. AGC1 deficiency associated with global cerebral hypomyelination. N Engl J Med 361:489-95 (2009) doi:10.1056/NEJMoa0900591
